Target: MRGPRD
Organism: Homo sapiens
Identifier: Q8TDS7
Protein name: Mas-related G protein-coupled receptor member D

Regulation collected from pathway and interaction resources:
- 239 acts on MRGPRD [Guide2Pharma; PMID 15037633, 23396314]
- 44192273 activates MRGPRD [SIGNOR; PMID 23446738]

Intercellular roles and location: cell surface, ecm, extracellular, plasma membrane, plasma membrane transmembrane, receptor, transmembrane